Octanoylated-PqsC (cpd36157) in ModelSEED biochemistry

formula C11H20NO2R2S, charge 1; SMILES *[NH2+][C@@H](CSC(=O)CCCCCCC)C(*)=O

Synonyms: S-octanoyl-L-cysteine residue; a [PqsC protein]-S-octanoyl-L-cysteine

MetaCyc Octanoylated-PqsC; ChEBI 133029

Formed in:
- Octanoyl-CoA + L-Cysteine-Desulfurases <=> CoA + Octanoylated-PqsC (rxn41059)
Consumed in:
- H+ + (2-aminobenzoyl)acetate + Octanoylated-PqsC <=> CO2 + L-Cysteine-Desulfurases + 1-(2-aminophenyl)decane-1,3-dione (rxn43406)
- H+ + 2-(hydroxylamino)benzoylacetate + Octanoylated-PqsC <=> CO2 + L-Cysteine-Desulfurases + 2-(hydroxylamino)benzoyloctanoate (rxn43949)